RHEA:81507: 2 3-amino-1,5-dihydropyridine-2,6-dione + O2 = indigoidine + 2 H2O

Left side:
- 2 x 3-amino-1,5-dihydropyridine-2,6-dione: CHEBI:231893; formula C5H6N2O2, charge 0; SMILES NC1=CCC(=O)NC1=O
- O2 [dioxygen]: CHEBI:15379; formula O2, charge 0; SMILES O=O
Right side:
- indigoidine: CHEBI:79296; formula C10H8N4O4, charge 0; SMILES NC1=C/C(=C2/C=C(N)C(=O)NC2=O)C(=O)NC1=O
- 2 x H2O [water]: CHEBI:15377; formula H2O, charge 0; SMILES O
Reaction SMILES (left to right): NC1=CCC(=O)NC1=O.NC1=CCC(=O)NC1=O.O=O>>NC1=C/C(=C2/C=C(N)C(=O)NC2=O)C(=O)NC1=O.[H]O[H].[H]O[H]
Status: approved, chemically balanced.
Cross-references: MetaCyc RXN-24418; KEGG R13354
Comment: This reaction can occur spontaneously. RHEA:81507 part of RHEA:81499

Enzymes curated in Swiss-Prot (2 proteins, 2 organisms):
- Dickeya dadantii (strain 3937) (Erwinia chrysanthemi (strain 3937)): indC, Indigoidine synthase (Q9L391; physiological direction left-to-right; by similarity)
- Streptomyces lavendulae: bpsA, Indigoidine synthase (Q1MWN4; physiological direction left-to-right; curator inference; PMID:17237222)

Literature: PMID:17237222, PMID:38817675
